Reaction: Reduced acceptor (MNXM1102420) + propane-1,3-diamine (MNXM350) + 4-aminobutanal (MNXM422) = spermidine (MNXM124) + Acceptor (MNXM8975) + H2O (WATER)
Not balanced or not checked.

The same reaction in each source database:
- SABIO-RK: H2O + Acceptor + Spermidine = 4-Aminobutanal + Reduced acceptor + 1,3-Diaminopropane

Names: methylamine dehydrogenase (amicyanin)
EC numbers: 1.4.9.1 (methylamine dehydrogenase (amicyanin))
Source identifiers: SABIO-RK 1969
MetaNetX MNXR189120
